Organism: Homo sapiens
EC: 2.7.11.1
Location: Cytoplasm
General function: Involved in protein binding
Specific function: Calcium/calmodulin-dependent serine/threonine kinase which acts as a positive regulator of apoptosis
Domains: Ank (PF00023), Pkinase (PF00069), Death (PF00531)

Associated metabolites:
Calcium; Magnesium

Gene Ontology:
Function: catalytic activity; protein serine/threonine kinase activity; protein kinase activity; protein binding; atp binding; adenyl nucleotide binding; binding; transferase activity; transferase activity, transferring phosphorus-containing groups; kinase activity; nucleoside binding; purine nucleoside binding; adenyl ribonucleotide binding
Process: regulation of cellular process; signal transduction; phosphorus metabolic process; phosphate metabolic process; phosphorylation; cellular metabolic process; protein amino acid phosphorylation; regulation of biological process; biological regulation; metabolic process

References:
PMID 15489334, PMID 15164053, PMID 17974005, PMID 17344846, PMID 10629061, PMID 7828849, PMID 11579085, PMID 20389280, PMID 11573098, PMID 14505650

Protein: Death-associated protein kinase 1 (gene DAPK1, UniProt P53355, HMDBP01259, locus 9q34.1); also called DAP kinase 1